Asic2 (MGI:MGI:1100867)
GO-CAM causal activity model. Organism: Mus musculus.

Annotated activities:
- Asic2 has ligand-gated sodium channel activity [direct assay: PMID 9368048]
- Asic2 acts causally upstream of or within monoatomic ion transmembrane transport (occurs in neuron; occurs in dorsal root ganglion) [mutant phenotype: PMID 19590043]
- Asic2 acts causally upstream of or within sensory perception of sound [mutant phenotype: PMID 15537887]
- Asic2 acts causally upstream of or within regulation of monoatomic ion transmembrane transport [mutant phenotype: PMID 14960591]
- Asic2 acts causally upstream of or within negative regulation of apoptotic process [mutant phenotype: PMID 14762118]
- Asic2 acts causally upstream of or within monoatomic cation transport [mutant phenotype: PMID 11854527]
- Asic2 acts causally upstream of or within positive regulation of synapse assembly [mutant phenotype: PMID 19571134]
- Asic2 acts causally upstream of or within sodium ion transport [direct assay: PMID 9368048]
- Asic2 acts causally upstream of or within regulation of systemic arterial blood pressure by aortic arch baroreceptor feedback [mutant phenotype: PMID 20064394]
- Asic2 acts causally upstream of or within regulation of membrane potential (occurs in dorsal root ganglion) [mutant phenotype: PMID 19590043]
- Asic2 acts causally upstream of or within monoatomic ion transmembrane transport (occurs in cerebral cortex; occurs in CNS neuron (sensu Vertebrata)) [mutant phenotype: PMID 15470133]
- Asic2 acts causally upstream of or within detection of mechanical stimulus involved in sensory perception [mutant phenotype: PMID 11069180]
- Asic2 acts causally upstream of or within monoatomic ion transmembrane transport (occurs in CNS neuron (sensu Vertebrata); occurs in hippocampus) [mutant phenotype: PMID 14960591]
- Asic2 acts causally upstream of or within monoatomic ion transmembrane transport (occurs in neuron; occurs in spinal cord) [direct assay: PMID 18256271]
- Asic2 acts causally upstream of or within monoatomic ion transmembrane transport [direct assay: PMID 14960591]
- Asic2 acts causally upstream of or within response to acidic pH [mutant phenotype: PMID 11854527]
- Asic2 acts causally upstream of or within protein localization to synapse (primary input Asic1) [mutant phenotype: PMID 19571134]
- Asic2 acts causally upstream of or within phototransduction [mutant phenotype: PMID 14762118]
- Asic2 acts causally upstream of or within response to mechanical stimulus (occurs in neuron; occurs in skin) [mutant phenotype: PMID 11069180]
- Asic2 acts causally upstream of or within regulation of vasoconstriction [mutant phenotype: PMID 18296560]
- Asic2 has monoatomic cation channel activity [direct assay: PMID 11854527]
- Asic2 has monoatomic ion channel activity; occurs in neuron; occurs in spinal cord [direct assay: PMID 18256271]
- Asic2 has monoatomic ion-gated channel activity [direct assay: PMID 14960591]
- Asic2 has monoatomic ion-gated channel activity; occurs in CNS neuron (sensu Vertebrata); occurs in hippocampus [mutant phenotype: PMID 14960591]
- Asic2 has protein binding; input Dlg4 [physical interaction: PMID 19571134]
- Asic2 has protein binding; input Asic1 [physical interaction: PMID 19571134]
Other statements:
- Asic2 (located in dendritic spine) [direct assay: PMID 19571134]
- Asic2 (located in membrane) [direct assay: PMID 9368048]
- Asic2 (located in neuron projection (part of cochlear ganglion; part of bipolar neuron)) [direct assay: PMID 15537887]
- Asic2 (located in neuronal cell body (part of bipolar neuron; part of cochlear ganglion)) [direct assay: PMID 15537887]
- Asic2 (located in plasma membrane) [direct assay: PMID 11854527]
- Asic2 (located in synapse) [direct assay: PMID 19571134]